Curated chemical-gene interactions, Comparative Toxicogenomics Database
Organism: Plutella xylostella

Interactions in context:
- CHS1 protein affects the susceptibility to the compound (PMID 27930336)

Compound: fluphenacur (MeSH C070364)
